RHEA:30095: malate dehydrogenase (quinone)

Enzyme classification: EC 1.1.5.4, malate dehydrogenase (quinone)
Equation: a menaquinone + (S)-malate = a menaquinol + oxaloacetate
Left side:
- a menaquinone: POLYMER:9537; formula C11H8O2(C5H8)n, charge (0)(0)n; polymer of CHEBI:16374
- (S)-malate [(S)-malate(2−)]: CHEBI:15589; formula C4H4O5, charge -2; SMILES O=C([O-])C[C@H](O)C(=O)[O-]
Right side:
- a menaquinol: POLYMER:9539; formula C11H10O2(C5H8)n, charge (0)(0)n; polymer of CHEBI:18151
- oxaloacetate [oxaloacetate(2−)]: CHEBI:16452; formula C4H2O5, charge -2; SMILES O=C([O-])CC(=O)C(=O)[O-]
Status: approved, chemically balanced.
Gene Ontology function: GO:0008924 L-malate dehydrogenase (quinone) activity
Cross-references: MetaCyc RXNI-3
Specific form of: (S)-malate + a quinone = a quinol + oxaloacetate (RHEA:46012)
General form of 1 reaction(s):
- menaquinone-8 + (S)-malate = menaquinol-8 + oxaloacetate (RHEA:29087)
